Protein: CYP17A1 (cytochrome P450 family 17 subfamily A member 1)
Species: Homo sapiens
Database: PhosphoSitePlus regulatory sites
Protein type: EC 1.14.99.9; EC 4.1.2.30; Lipid Metabolism - C21-steroid hormone; Oxidoreductase
UniProt: P05093

Modified sites with a known effect (1):
- S258 phosphorylation: KEKFRSDsITNMLDT | domain p450 | function: enzymatic activity, inhibited; enzymatic activity, induced | note: in vitro; S258 mutants were impaired in both 17alpha-hydroxylase and C(17-20) lyase activities | PMID 16616104; 20160131
